# High-affinity branched-chain amino acid transport system permease protein livM (livM, b3456, UniProt P22729); also called LIV-I protein M

Organism: Escherichia coli K-12 MG1655
Location: Cell inner membrane; Multi-pass membrane protein
General function: Involved in transporter activity
Specific function: Part of the binding-protein-dependent transport system for branched-chain amino acids. Probably responsible for the translocation of the substrates across the membrane

## Reactions
L-Leucine + Adenosine triphosphate + Water => L-Leucine + Adenosine diphosphate + Phosphate + Hydrogen ion + ADP
L-Valine + Adenosine triphosphate + Water => L-Valine + Adenosine diphosphate + Pyrophosphate + Hydrogen ion + ADP
L-Isoleucine + Adenosine triphosphate + Water => L-Isoleucine + Adenosine diphosphate + Phosphate + Hydrogen ion + ADP

## Metabolites
Adenosine triphosphate; ADP; Hydrogen ion; L-Alanine; L-Isoleucine; L-Leucine; L-Threonine; L-Valine; Phosphate; Water

## Gene Ontology
Component: cell part; membrane
Function: transporter activity
Process: establishment of localization; transport

## References
PMID 2195019, PMID 9278503, PMID 15919996, PMID 16738553, PMID 8041620